sox4b (ZFIN:ZDB-GENE-040426-1274)
GO-CAM causal activity model. Organism: Danio rerio.

Annotated activities:
- sox4b acts causally upstream of or within endocrine pancreas development [PMID 16055112]
- sox4b acts causally upstream of or within closure of optic fissure [PMID 25557621]
- sox4b acts causally upstream of or within negative regulation of smoothened signaling pathway [PMID 25557621]